A KEGG ortholog group

Pathways:
* ABC transporters (map02010)

Functional classification:
* KEGG Orthology (KO) > Brite Hierarchies > Protein families: signaling and cellular processes > Transporters
* Transporters > ABC transporters, prokaryotic type > Phosphate and amino acid transporters > Octopine/nopaline transporter

Name of this ortholog: octopine/nopaline transport system permease protein
KEGG ortholog K10019
Symbol: occM, nocM

Cross-references:
* COG: COG4160
* TC: 3.A.1.3.5 3.A.1.3.6

References:
* Walshaw DL et al. Distribution of a sub-class of bacterial ABC polar amino acid transporter and identification of an N-terminal region involved in solute specificity. FEBS Lett 414:397-401 (1997) PMID:9315727
* Valdivia RH et al. Characterization of a putative periplasmic transport system for octopine accumulation encoded by Agrobacterium tumefaciens Ti plasmid pTiA6. J Bacteriol 173:6398-405 (1991) PMID:1655707
* Zanker H et al. Opine transport genes in the octopine (occ) and nopaline (noc) catabolic regions in Ti plasmids of Agrobacterium tumefaciens. J Bacteriol 174:841-9 (1992) PMID:1732218
